Pseudomonas aeruginosa PA14 (BioModels MODEL2205090001): Glutathione metabolism
Organism: Pseudomonas aeruginosa UCBPP-PA14
11 reactions and 17 genes.
The model assigns no subsystems; reactions are grouped by the KEGG pathway of their KEGG reaction, so a group may be only a fragment of its pathway.

1. Alanyl aminopeptidase (cys-gly) (AMPTASECG), EC 3.4.13.18, 3.4.11.1, 3.4.11.2, 3.4.11.23, 3.4.13.-
   Cys-Gly + H2O => L-Cysteine + Glycine  (cytosol)
   Genes: PA14_24270 or PA14_14470
   Rhea 28783, 28784; KEGG R00899; MetaNetX MNXR95828

2. Gamma-glutamylcysteine synthetase (GLUCYS), EC 6.3.2.2
   ATP + L-Cysteine + L-Glutamate => ADP + Gamma-L-Glutamyl-L-cysteine + H+ + Phosphate  (cytosol)
   Genes: PA14_68730
   Rhea 13285, 13286; KEGG R00894; MetaNetX MNXR100074

3. Glutathione synthetase (GTHS), EC 6.3.2.3
   ATP + Gamma-L-Glutamyl-L-cysteine + Glycine => ADP + Reduced glutathione + H+ + Phosphate  (cytosol)
   Genes: PA14_05310
   Rhea 13557, 13558; KEGG R00497; MetaNetX MNXR100450

4. Glutathione oxidoreductase (GTHOr), EC 1.8.1.7
   Oxidized glutathione + H+ + NADPH <=> 2 Reduced glutathione + NADP+  (cytosol)
   Genes: PA14_38330
   Rhea 11740, 11741; KEGG R00115; MetaNetX MNXR100098

5. Glutathione peridoxase (GTHPi), EC 1.11.1.9
   2 Reduced glutathione + Hydrogen peroxide => Oxidized glutathione + 2 H2O  (cytosol)
   Genes: PA14_27520 or PA14_47550 or PA14_53420
   Rhea 16833, 16834; KEGG R00274; MetaNetX MNXR100446

6. Beta-D-Glucose-6-phosphate NADP+ 1-oxoreductase (G6PBDH), EC 1.1.1.49, 1.1.1.363
   NADP+ + Beta D glucose 6 phosphate => 6-phospho-D-glucono-1,5-lactone + H+ + NADPH  (cytosol)
   Genes: PA14_23070 or PA14_71800
   KEGG R02736; MetaNetX MNXR99903

7. Glutathione hydralase (periplasmic) (GTHRDHpp), EC 3.4.19.-, 3.4.19.13, 2.3.2.2
   Reduced glutathione + H2O => Cys-Gly + L-Glutamate  (periplasm)
   Genes: PA14_46960
   Rhea 28807, 28808; KEGG R00494; MetaNetX MNXR100136

8. Isocitrate dehydrogenase (NADP) (ICDHyr), EC 1.1.1.42
   Isocitrate + NADP+ <=> 2-Oxoglutarate + CO2 + NADPH  (cytosol)
   Genes: PA14_30180 or PA14_30190
   Rhea 19629, 19630; KEGG R00267; MetaNetX MNXR100781

9. Ornithine Decarboxylase (ORNDC), EC 4.1.1.17
   H+ + Ornithine => CO2 + Putrescine  (cytosol)
   Genes: PA14_58630
   Rhea 22964, 22965; KEGG R00670; MetaNetX MNXR102209

10. Spermidine synthase (SPMS), EC 2.5.1.16
   S-Adenosylmethioninamine + Putrescine => 5-Methylthioadenosine + H+ + Spermidine  (cytosol)
   Genes: PA14_63120 or PA14_42690
   Rhea 12721, 12722; KEGG R01920; MetaNetX MNXR95860

11. Phosphogluconate 2 dehydrogenase (PGLCNDH), EC 1.1.1.43
   NADPH + 6-Phospho-2-dehydro-D-gluconate <=> 6-Phospho-D-gluconate + 2 H+ + NADP+  (cytosol)
   Genes: PA14_35320
   Rhea 16817, 16818; KEGG R02034; MetaNetX MNXR102540